IZUMO1: pathway-derived functional interactions
Reactome functional interaction network. Organism: Homo sapiens.

IZUMO1 is functionally linked, without direction, to [same complex, shared input] CD9.